A mathematical model

Component COMPUTE_DERIVATIVES_OF_LTYPE_CHANNEL_STATES
  values: aL = 2, CCa4 = 3.68132e-09, CCa3 = 1.11232e-06, CCa0 = 0.119855, CCa2 = 0.000126033, CCa1 = 0.00634679, yCa = 0.999716, C1 = 0.011414, C2 = 5.66633e-05, C3 = 1.25021e-07, C4 = 1.03443e-10, C0 = 0.862193, gL = 4 per ms, fL = 0.3 per ms, bL = 2, Open = 7.75798e-12
  alpha = 4 * 1.2 * 0.416 * exp(0.012 * (V - 35))
  beta = 4 * 0.45 * 0.049 * exp((-0.065) * (V - 22))
  alpha_prime = aL * alpha
  beta_prime = beta / bL
  gamma = 0.6 * 0.09233 * CaSS
  omega = 0.25 * 0.01
  C0_to_C1 = 4 * alpha
  C1_to_C2 = 3 * alpha
  C2_to_C3 = 2 * alpha
  C3_to_C4 = alpha
  CCa0_to_CCa1 = 4 * alpha_prime
  CCa1_to_CCa2 = 3 * alpha_prime
  CCa2_to_CCa3 = 2 * alpha_prime
  CCa3_to_CCa4 = alpha_prime
  C1_to_C0 = beta
  C2_to_C1 = 2 * beta
  C3_to_C2 = 3 * beta
  C4_to_C3 = 4 * beta
  CCa1_to_CCa0 = beta_prime
  CCa2_to_CCa1 = 2 * beta_prime
  CCa3_to_CCa2 = 3 * beta_prime
  CCa4_to_CCa3 = 4 * beta_prime
  C0_to_CCa0 = gamma
  C1_to_CCa1 = aL * C0_to_CCa0
  C2_to_CCa2 = aL * C1_to_CCa1
  C3_to_CCa3 = aL * C2_to_CCa2
  C4_to_CCa4 = aL * C3_to_CCa3
  CCa0_to_C0 = omega
  CCa1_to_C1 = CCa0_to_C0 / bL
  CCa2_to_C2 = CCa1_to_C1 / bL
  CCa3_to_C3 = CCa2_to_C2 / bL
  CCa4_to_C4 = CCa3_to_C3 / bL
  a1_C0 = (C0_to_C1 + C0_to_CCa0) * C0
  a2_C0 = C1_to_C0 * C1 + CCa0_to_C0 * CCa0
  d(C0)/dtime = a2_C0 - a1_C0
  a1_C1 = (C1_to_C0 + C1_to_C2 + C1_to_CCa1) * C1
  a2_C1 = C0_to_C1 * C0 + C2_to_C1 * C2 + CCa1_to_C1 * CCa1
  d(C1)/dtime = a2_C1 - a1_C1
  a1_C2 = (C2_to_C1 + C2_to_C3 + C2_to_CCa2) * C2
  a2_C2 = C1_to_C2 * C1 + C3_to_C2 * C3 + CCa2_to_C2 * CCa2
  d(C2)/dtime = a2_C2 - a1_C2
  a1_C3 = (C3_to_C2 + C3_to_C4 + C3_to_CCa3) * C3
  a2_C3 = C2_to_C3 * C2 + C4_to_C3 * C4 + CCa3_to_C3 * CCa3
  d(C3)/dtime = a2_C3 - a1_C3
  a1_C4 = (C4_to_C3 + fL + C4_to_CCa4) * C4
  a2_C4 = C3_to_C4 * C3 + gL * Open + CCa4_to_C4 * CCa4
  d(C4)/dtime = a2_C4 - a1_C4
  d(Open)/dtime = fL * C4 - gL * Open
  a1_Ca0 = (CCa0_to_CCa1 + CCa0_to_C0) * CCa0
  a2_Ca0 = CCa1_to_CCa0 * CCa1 + C0_to_CCa0 * C0
  d(CCa0)/dtime = a2_Ca0 - a1_Ca0
  a1_Ca1 = (CCa1_to_CCa0 + CCa1_to_CCa2 + CCa1_to_C1) * CCa1
  a2_Ca1 = CCa0_to_CCa1 * CCa0 + CCa2_to_CCa1 * CCa2 + C1_to_CCa1 * C1
  d(CCa1)/dtime = a2_Ca1 - a1_Ca1
  a1_Ca2 = (CCa2_to_CCa1 + CCa2_to_CCa3 + CCa2_to_C2) * CCa2
  a2_Ca2 = CCa1_to_CCa2 * CCa1 + CCa3_to_CCa2 * CCa3 + C2_to_CCa2 * C2
  d(CCa2)/dtime = a2_Ca2 - a1_Ca2
  a1_Ca3 = (CCa3_to_CCa2 + CCa3_to_CCa4 + CCa3_to_C3) * CCa3
  a2_Ca3 = CCa2_to_CCa3 * CCa2 + CCa4_to_CCa3 * CCa4 + C3_to_CCa3 * C3
  d(CCa3)/dtime = a2_Ca3 - a1_Ca3
  a1_Ca4 = (CCa4_to_CCa3 + CCa4_to_C4) * CCa4
  a2_Ca4 = CCa3_to_CCa4 * CCa3 + C4_to_CCa4 * C4
  d(CCa4)/dtime = a2_Ca4 - a1_Ca4
  a1_Cainf = 0.82
  yCa_inf = a1_Cainf / (1 + exp((V + 28.5) / 7.8)) + 1 - a1_Cainf
  tau_yCa = 1 / (0.00336336 / (0.5 + exp(V / (-5.539))) + 0.00779047 * exp(V / (-49.5104)))
  d(yCa)/dtime = (yCa_inf - yCa) / tau_yCa
Component COMPUTE_REVERSAL_POTENTIALS
  ENa = RT_over_F * ln(Nao / Nai)
  EK = RT_over_F * ln(Ko / Ki)
  a1 = Ko + 0.01833 * Nao
  a2 = Ki + 0.01833 * Nai
  EKs = RT_over_F * ln(a1 / a2)
  ECa = 0.5 * RT_over_F * ln(Cao / Cai)
Component COMPUTE_ICa_ICaK
  values: ICahalf = -0.265 uA per uF, Pscale = 7
  PK = Pscale * 4.574e-07
  PCa = Pscale * 0.0002469
  VF_over_RT = V / RT_over_F
  VFsq_over_RT = 1000 * Faraday * VF_over_RT
  a1_Ca = 0.001 * exp(2 * VF_over_RT) - Cao * 0.341
  a2_Ca = exp(2 * VF_over_RT) - 1
  ICamax = PCa * 4 * VFsq_over_RT * a1_Ca / a2_Ca
  ICa = ICamax * yCa * Open
  Icabar = {0 if ICamax >= 0; otherwise ICamax}
  PKprime = PK / (1 + Icabar / ICahalf)
  a1_K = Ki * exp(VF_over_RT) - Ko
  a2_K = exp(VF_over_RT) - 1
  ICaK = PKprime * Open * yCa * VFsq_over_RT * a1_K / a2_K
Component COMPUTE_CONCENTRATION_AND_VOLTAGE_DERIVATIVES
  values: Cai = 8.60119e-05 mM, CaJSR = 0.285224 mM, Rgas = 8.315 joule per mole kelvin, Cao = 2 mM, Ki = 125.559 mM, CaNSR = 0.285529 mM, CaSS = 0.000142022 mM, Nao = 138 mM, V = -90.6576 mV, VJSR = 1.6e-07 uL, Faraday = 96.5 coulomb per millimole, VNSR = 2.1e-06 uL, Nai = 9.7983 mM, VSS = 1.2e-09 uL, Vmyo = 2.584e-05 uL, Ko = 4 mM, Acap = 0.0001534 cm2, Temp = 310 kelvin
  RT_over_F = Rgas * Temp / Faraday
  C = Acap * 0.001
  a1 = C / (Vmyo * Faraday)
  a2 = C / (2 * VSS * Faraday)
  d(Nai)/dtime = (-(INa + INab + 3 * (INaCa + INaK) + IKv14_Na)) * a1
  d(Ki)/dtime = (-(IKr + IKs + IK1 + ICaK + i_Stim - 2 * INaK + IKv43 + IKv14_K)) * a1
  d(Cai)/dtime = beta_i * (Jxfer - Jup - Jtrpn - (ICab - 2 * INaCa + IpCa) * 0.5 * a1)
  d(CaSS)/dtime = beta_SS * (Jrel * VJSR / VSS - Jxfer * Vmyo / VSS - ICa * a2)
  d(CaJSR)/dtime = beta_JSR * (Jtr - Jrel)
  d(CaNSR)/dtime = Jup * Vmyo / VNSR - Jtr * VJSR / VNSR
  i_tot = INa + ICa + ICaK + IKr + IKs + IK1 + INaCa + INaK + Ito1 + IpCa + ICab + INab + i_Stim
  d(V)/dtime = -i_tot
Component INa
  values: TNa = 294.16 kelvin, na11 = 0.00549629, na10 = 0.0578612, na13 = 0.000417679, na12 = 0.000195787, na3 = 0.0045529, na4 = 0.000220521, na1 = 0.143758, na2 = 0.0417776, na9 = 0.270721, na7 = 2.85661e-09, na8 = 0.474995, na5 = 4.00527e-06, na6 = 1.57443e-08
  FoverRT = 1 / RToverF
  KToverH = 1.381e-23 * TNa / 6.626e-31
  RTNa = Rgas * TNa
  RTNaF = Rgas * TNa / Faraday
  Temp_Scale = 1.38862
  alpha1 = Temp_Scale * KToverH * exp((-114007) / RTNa + 224.114 / Rgas + 0.286374 * V / RTNaF)
  beta1 = Temp_Scale * KToverH * exp((-272470) / RTNa + 708.146 / Rgas + (-2.28528) * V / RTNaF)
  gamma1 = Temp_Scale * KToverH * exp((-196337) / RTNa + 529.952 / Rgas + 2.78085 * V / RTNaF)
  Delta1 = Temp_Scale * KToverH * exp((-133690) / RTNa + 229.205 / Rgas + (-1.55804) * V / RTNaF)
  On = Temp_Scale * KToverH * exp((-62123.1) / RTNa + 39.295 / Rgas + 0.288816 * V / RTNaF)
  Of = Temp_Scale * KToverH * exp((-97657.8) / RTNa + 1.51 / Rgas + 0.0684862 * V / RTNaF)
  GammaGamma = Temp_Scale * KToverH * exp(116431 / RTNa + (-578.317) / Rgas + 0.764126 * V / RTNaF)
  DeltaDelta = Temp_Scale * KToverH * exp((-55700.7) / RTNa + (-130.639) / Rgas + (-3.64982) * V / RTNaF)
  epsilon = Temp_Scale * KToverH * exp((-85800.4) / RTNa + 70.078 / Rgas)
  omega_na = Temp_Scale * KToverH * exp((-121955) / RTNa + 225.175 / Rgas)
  rho = Temp_Scale * KToverH * exp((-147814) / RTNa + 338.915 / Rgas + 2.136 * V / RTNaF)
  mu = Temp_Scale * KToverH * exp((-121322) / RTNa + 193.265 / Rgas + (-1.7429) * V / RTNaF)
  Cn = Temp_Scale * KToverH * exp((-287913) / RTNa + 786.217 / Rgas)
  Cf = Temp_Scale * KToverH * exp((-59565.2) / RTNa + 0.00711 / Rgas)
  parameter_a = 1.40043
  k12 = 4 * alpha1
  k23 = 3 * alpha1
  k34 = 2 * alpha1
  k45 = alpha1
  k56 = gamma1
  k67 = epsilon
  k89 = k12 * parameter_a
  k910 = k23 * parameter_a
  k1011 = k34 * parameter_a
  k1112 = k45 * parameter_a
  k1213 = GammaGamma
  k57 = rho
  k21 = beta1
  k32 = 2 * beta1
  k43 = 3 * beta1
  k54 = 4 * beta1
  k65 = Delta1
  k76 = omega_na
  k98 = k21 / parameter_a
  k109 = k32 / parameter_a
  k1110 = k43 / parameter_a
  k1211 = k54 / parameter_a
  k1312 = DeltaDelta
  k75 = mu
  k81 = Cf
  k92 = k81 / parameter_a
  k103 = k92 / parameter_a
  k114 = k103 / parameter_a
  k125 = k114 / parameter_a
  k136 = Of
  k18 = Cn
  k29 = k18 * parameter_a
  k310 = k29 * parameter_a
  k411 = k310 * parameter_a
  k512 = k411 * parameter_a
  k613 = On
  d(na1)/dtime = (-(k18 + k12)) * na1 + k21 * na2 + k81 * na8
  d(na2)/dtime = k12 * na1 - (k21 + k23 + k29) * na2 + k32 * na3 + k92 * na9
  d(na3)/dtime = k23 * na2 - (k32 + k34 + k310) * na3 + k43 * na4 + k103 * na10
  d(na4)/dtime = k34 * na3 - (k43 + k45 + k411) * na4 + k54 * na5 + k114 * na11
  d(na5)/dtime = k45 * na4 - (k54 + k56 + k57 + k512) * na5 + k65 * na6 + k75 * na7 + k125 * na12
  d(na6)/dtime = k56 * na5 - (k65 + k67 + k613) * na6 + k76 * na7 + k136 * na13
  d(na7)/dtime = k57 * na5 + k67 * na6 - (k75 + k76) * na7
  d(na8)/dtime = k18 * na1 - (k81 + k89) * na8 + k98 * na9
  d(na9)/dtime = k29 * na2 + k89 * na8 - (k98 + k92 + k910) * na9 + k109 * na10
  d(na10)/dtime = k310 * na3 + k910 * na9 - (k1011 + k103 + k109) * na10 + k1110 * na11
  d(na11)/dtime = k411 * na4 + k1011 * na10 - (k1110 + k114 + k1112) * na11 + k1211 * na12
  d(na12)/dtime = k512 * na5 + k1112 * na11 - (k1211 + k125 + k1213) * na12 + k1312 * na13
  d(na13)/dtime = k613 * na6 + k1213 * na12 - (k1312 + k136) * na13
Component COMPUTE_INaK_INaCa_ICab_IpCa
  values: GCab = 7.684e-05 mS per uF, KmCa = 1.38 mM, kNaCa = 0.44 uA per uF, ksat = 0.2, IpCamax = 0.05 uA per uF, eta = 0.35, KmNai = 20 mM, KmpCa = 0.0005 mM, INaKmax = 2.387 uA per uF, KmNa = 87.5 mM, KmKo = 1.5 mM
  ICab = GCab * (V - ECa)
  IpCa = IpCamax * Cai / (KmpCa + Cai)
  VF_over_RT = V / RT_over_F
  sigma = (exp(Nao / 67.3) - 1) / 7
  a1_Na = 1 + 0.1245 * exp((-0.1) * VF_over_RT)
  a2_Na = 0.0365 * sigma * exp((-1.33) * VF_over_RT)
  fNaK = 1 / (a1_Na + a2_Na)
  a1_K = Ko / (Ko + KmKo)
  a2_K = 1 + (KmNai / Nai)^1.5
  INaK = INaKmax * fNaK * a1_K / a2_K
  a1_ncx = exp(eta * VF_over_RT) * Nai^3 * Cao
  a2_ncx = exp((eta - 1) * VF_over_RT) * Nao^3 * Cai
  a3_ncx = 1 + ksat * exp((eta - 1) * VF_over_RT)
  a4_ncx = KmCa + Cao
  a5_ncx = (KmNa^3 + Nao^3) / 5000
  INaCa = kNaCa * (a1_ncx - a2_ncx) / (a4_ncx * a3_ncx * a5_ncx)
Component COMPUTE_Jtrpn_and_BUFFER_SCALE_FACTORS
  values: HTRPNtot = 0.14 mM, EGTAtot = 0 mM, CMDNtot = 0.05 mM, kltrpn_plus = 40 per mM per ms, KmEGTA = 0.00015 mM, kltrpn_minus = 0.04 per ms, KmCSQN = 0.8 mM, KmCMDN = 0.00238 mM, HTRPNCa = 0.977215, khtrpn_plus = 20 per mM per ms, khtrpn_minus = 6.6e-05 per ms, LTRPNtot = 0.07 mM, LTRPNCa = 0.0804658, CSQNtot = 15 mM
  dLTRPNCa = kltrpn_plus * Cai * (1 - LTRPNCa) - kltrpn_minus * LTRPNCa
  dHTRPNCa = khtrpn_plus * Cai * (1 - HTRPNCa) - khtrpn_minus * HTRPNCa
  d(LTRPNCa)/dtime = dLTRPNCa
  d(HTRPNCa)/dtime = dHTRPNCa
  Jtrpn = LTRPNtot * dLTRPNCa + HTRPNtot * dHTRPNCa
  beta_SS = 1 / (1 + CMDNtot * KmCMDN / (CaSS + KmCMDN)^2 + EGTAtot * KmEGTA / (CaSS + KmEGTA)^2)
  beta_JSR = 1 / (1 + CSQNtot * KmCSQN / (CaJSR + KmCSQN)^2)
  beta_i = 1 / (1 + CMDNtot * KmCMDN / (Cai + KmCMDN)^2 + EGTAtot * KmEGTA / (Cai + KmEGTA)^2)
Component IKs
  values: O2ks = 1.29855e-05, C0ks = 0.964561, O1ks = 2.49171e-07, C1ks = 0.0354261
  C0ks_C1ks = 0.00795601
  C1ks_O1ks = 0.0396672
  O1ks_O2ks = 0.00767254 * exp(0.0866295 * V)
  O1ks_C1ks = 0.00700807 * exp((-0.149998) * V)
  O2ks_O1ks = 0.00379738 * exp((-0.0142567) * V)
  C1ks_C0ks = 0.216256 * exp((-1.88912e-05) * V)
  d(C0ks)/dtime = (-C0ks_C1ks) * C0ks + C1ks_C0ks * C1ks
  d(C1ks)/dtime = C0ks_C1ks * C0ks - (C1ks_C0ks + C1ks_O1ks) * C1ks + O1ks_C1ks * O1ks
  d(O1ks)/dtime = C1ks_O1ks * C1ks - (O1ks_C1ks + O1ks_O2ks) * O1ks + O2ks_O1ks * O2ks
  d(O2ks)/dtime = O1ks_O2ks * O1ks - O2ks_O1ks * O2ks
Component IKr
  values: A6_HERG = 8.03937e-05 per ms, A0_HERG = 0.0171476 per ms, C3Herg = 7.6341e-05, IHerg = 1.53335e-06, A3_HERG = 0.00134367 per ms, B1_HERG = -0.0430605 per mV, A1_HERG = 0.0396933 per ms, A4_HERG = 0.106663 per ms, C2Herg = 0.000434088, OHerg = 9.51179e-06, B5_HERG = -0.0453664 per mV, T_Const_HERG = 5.32, B2_HERG = 0.0261741 per mV, B3_HERG = -0.0269139 per mV, B0_HERG = 0.0330461 per mV, C1Herg = 0.996697, A2_HERG = 0.0205745 per ms, A5_HERG = 0.00646394 per ms, B6_HERG = 6.98089e-07 per mV, B4_HERG = 0.00568909 per mV
  C2H_to_C3H = T_Const_HERG * 0.0260836
  C3H_to_C2H = T_Const_HERG * 0.14833
  C1H_to_C2H = T_Const_HERG * A0_HERG * exp(B0_HERG * V)
  C2H_to_C1H = T_Const_HERG * A1_HERG * exp(B1_HERG * V)
  C3H_to_OH = T_Const_HERG * A2_HERG * exp(B2_HERG * V)
  OH_to_C3H = T_Const_HERG * A3_HERG * exp(B3_HERG * V)
  OH_to_IH = T_Const_HERG * A4_HERG * exp(B4_HERG * V)
  IH_to_OH = T_Const_HERG * A5_HERG * exp(B5_HERG * V)
  C3H_to_IH = T_Const_HERG * A6_HERG * exp(B6_HERG * V)
  IH_to_C3H = OH_to_C3H * IH_to_OH * C3H_to_IH / (C3H_to_OH * OH_to_IH)
  d(C1Herg)/dtime = C2H_to_C1H * C2Herg - C1H_to_C2H * C1Herg
  a1_C2 = C1H_to_C2H * C1Herg + C3H_to_C2H * C3Herg
  a2_C2 = (C2H_to_C1H + C2H_to_C3H) * C2Herg
  d(C2Herg)/dtime = a1_C2 - a2_C2
  a1_C3 = C2H_to_C3H * C2Herg + OH_to_C3H * OHerg + IH_to_C3H * IHerg
  a2_C3 = (C3H_to_IH + C3H_to_OH + C3H_to_C2H) * C3Herg
  d(C3Herg)/dtime = a1_C3 - a2_C3
  a1_O = C3H_to_OH * C3Herg + IH_to_OH * IHerg
  a2_O = (OH_to_C3H + OH_to_IH) * OHerg
  d(OHerg)/dtime = a1_O - a2_O
  a1_I = C3H_to_IH * C3Herg + OH_to_IH * OHerg
  a2_I = (IH_to_C3H + IH_to_OH) * IHerg
  d(IHerg)/dtime = a1_I - a2_I
Component COMPUTE_DERIVATIVES_OF_Kv1_4_CHANNEL_STATES
  values: alphai0Kv14 = 0.00305768 per ms, f1Kv14 = 0.524651, OKv14 = 1.97554e-05, C1Kv14 = 0.173099, aaKv14 = 0.00768548 per mV, C0Kv14 = 0.59771, baKv14 = 0.0779338 per mV, f3Kv14 = 938.588, f4Kv14 = 54749.2, C3Kv14 = 0.00091607, f2Kv14 = 17.5189, C2Kv14 = 0.0188107, b2Kv14 = 1.17101, CI0Kv14 = 0.0353908, b3Kv14 = 0.639028, alphaa0Kv14 = 1.84002 per ms, CI1Kv14 = 0.00542882, b1Kv14 = 1.00948, CI2Kv14 = 0.0228786, betai0Kv14 = 2.44936e-06 per ms, betaa0Kv14 = 0.0108175 per ms, CI3Kv14 = 0.032338, OIKv14 = 0.113408, b4Kv14 = 2.12035
  alpha_act14 = alphaa0Kv14 * exp(aaKv14 * V)
  beta_act14 = betaa0Kv14 * exp((-baKv14) * V)
  alpha_inact14 = alphai0Kv14
  beta_inact14 = betai0Kv14
  C0Kv14_to_C1Kv14 = 4 * alpha_act14
  C1Kv14_to_C2Kv14 = 3 * alpha_act14
  C2Kv14_to_C3Kv14 = 2 * alpha_act14
  C3Kv14_to_OKv14 = alpha_act14
  CI0Kv14_to_CI1Kv14 = 4 * b1Kv14 * alpha_act14
  CI1Kv14_to_CI2Kv14 = 3 * b2Kv14 * alpha_act14 / b1Kv14
  CI2Kv14_to_CI3Kv14 = 2 * b3Kv14 * alpha_act14 / b2Kv14
  CI3Kv14_to_OIKv14 = b4Kv14 * alpha_act14 / b3Kv14
  C1Kv14_to_C0Kv14 = beta_act14
  C2Kv14_to_C1Kv14 = 2 * beta_act14
  C3Kv14_to_C2Kv14 = 3 * beta_act14
  OKv14_to_C3Kv14 = 4 * beta_act14
  CI1Kv14_to_CI0Kv14 = beta_act14 / f1Kv14
  CI2Kv14_to_CI1Kv14 = 2 * f1Kv14 * beta_act14 / f2Kv14
  CI3Kv14_to_CI2Kv14 = 3 * f2Kv14 * beta_act14 / f3Kv14
  OIKv14_to_CI3Kv14 = 4 * f3Kv14 * beta_act14 / f4Kv14
  C0Kv14_to_CI0Kv14 = beta_inact14
  C1Kv14_to_CI1Kv14 = f1Kv14 * beta_inact14
  C2Kv14_to_CI2Kv14 = f2Kv14 * beta_inact14
  C3Kv14_to_CI3Kv14 = f3Kv14 * beta_inact14
  OKv14_to_OIKv14 = f4Kv14 * beta_inact14
  CI0Kv14_to_C0Kv14 = alpha_inact14
  CI1Kv14_to_C1Kv14 = alpha_inact14 / b1Kv14
  CI2Kv14_to_C2Kv14 = alpha_inact14 / b2Kv14
  CI3Kv14_to_C3Kv14 = alpha_inact14 / b3Kv14
  OIKv14_to_OKv14 = alpha_inact14 / b4Kv14
  a1_C0 = (C0Kv14_to_C1Kv14 + C0Kv14_to_CI0Kv14) * C0Kv14
  a2_C0 = C1Kv14_to_C0Kv14 * C1Kv14 + CI0Kv14_to_C0Kv14 * CI0Kv14
  d(C0Kv14)/dtime = a2_C0 - a1_C0
  a1_C1 = (C1Kv14_to_C2Kv14 + C1Kv14_to_C0Kv14 + C1Kv14_to_CI1Kv14) * C1Kv14
  a2_C1 = C2Kv14_to_C1Kv14 * C2Kv14 + CI1Kv14_to_C1Kv14 * CI1Kv14 + C0Kv14_to_C1Kv14 * C0Kv14
  d(C1Kv14)/dtime = a2_C1 - a1_C1
  a1_C2 = (C2Kv14_to_C3Kv14 + C2Kv14_to_C1Kv14 + C2Kv14_to_CI2Kv14) * C2Kv14
  a2_C2 = C3Kv14_to_C2Kv14 * C3Kv14 + CI2Kv14_to_C2Kv14 * CI2Kv14 + C1Kv14_to_C2Kv14 * C1Kv14
  d(C2Kv14)/dtime = a2_C2 - a1_C2
  a1_C3 = (C3Kv14_to_OKv14 + C3Kv14_to_C2Kv14 + C3Kv14_to_CI3Kv14) * C3Kv14
  a2_C3 = OKv14_to_C3Kv14 * OKv14 + CI3Kv14_to_C3Kv14 * CI3Kv14 + C2Kv14_to_C3Kv14 * C2Kv14
  d(C3Kv14)/dtime = a2_C3 - a1_C3
  a1_O = (OKv14_to_C3Kv14 + OKv14_to_OIKv14) * OKv14
  a2_O = C3Kv14_to_OKv14 * C3Kv14 + OIKv14_to_OKv14 * OIKv14
  d(OKv14)/dtime = a2_O - a1_O
  a1_CI0 = (CI0Kv14_to_C0Kv14 + CI0Kv14_to_CI1Kv14) * CI0Kv14
  a2_CI0 = C0Kv14_to_CI0Kv14 * C0Kv14 + CI1Kv14_to_CI0Kv14 * CI1Kv14
  d(CI0Kv14)/dtime = a2_CI0 - a1_CI0
  a1_CI1 = (CI1Kv14_to_CI2Kv14 + CI1Kv14_to_C1Kv14 + CI1Kv14_to_CI0Kv14) * CI1Kv14
  a2_CI1 = CI2Kv14_to_CI1Kv14 * CI2Kv14 + C1Kv14_to_CI1Kv14 * C1Kv14 + CI0Kv14_to_CI1Kv14 * CI0Kv14
  d(CI1Kv14)/dtime = a2_CI1 - a1_CI1
  a1_CI2 = (CI2Kv14_to_CI3Kv14 + CI2Kv14_to_C2Kv14 + CI2Kv14_to_CI1Kv14) * CI2Kv14
  a2_CI2 = CI3Kv14_to_CI2Kv14 * CI3Kv14 + C2Kv14_to_CI2Kv14 * C2Kv14 + CI1Kv14_to_CI2Kv14 * CI1Kv14
  d(CI2Kv14)/dtime = a2_CI2 - a1_CI2
  a1_CI3 = (CI3Kv14_to_OIKv14 + CI3Kv14_to_C3Kv14 + CI3Kv14_to_CI2Kv14) * CI3Kv14
  a2_CI3 = OIKv14_to_CI3Kv14 * OIKv14 + C3Kv14_to_CI3Kv14 * C3Kv14 + CI2Kv14_to_CI3Kv14 * CI2Kv14
  d(CI3Kv14)/dtime = a2_CI3 - a1_CI3
  a1_OI = (OIKv14_to_OKv14 + OIKv14_to_CI3Kv14) * OIKv14
  a2_OI = OKv14_to_OIKv14 * OKv14 + CI3Kv14_to_OIKv14 * CI3Kv14
  d(OIKv14)/dtime = a2_OI - a1_OI
Component COMPUTE_DERIVATIVES_OF_RyR_RECEPTOR_STATES
  values: kaplus = 0.01215 per uM4 per ms, kcminus = 0.0008 per ms, ncoop = 4, kaminus = 0.576 per ms, O1_RyR = 0.000660178, C2_RyR = 0.554536, kbplus = 0.00405 per uM3 per ms, C1_RyR = 0.444804, kcplus = 0.1 per ms, mcoop = 3, O2_RyR = 3.97392e-09, kbminus = 1.93 per ms
  dC1_RyR = (-kaplus) * (CaSS * 1000)^ncoop * C1_RyR + kaminus * O1_RyR
  dO2_RyR = kbplus * (CaSS * 1000)^mcoop * O1_RyR - kbminus * O2_RyR
  dC2_RyR = kcplus * O1_RyR - kcminus * C2_RyR
  dO1_RyR = -(dC1_RyR + dO2_RyR + dC2_RyR)
  d(C1_RyR)/dtime = dC1_RyR
  d(O2_RyR)/dtime = dO2_RyR
  d(C2_RyR)/dtime = dC2_RyR
  d(O1_RyR)/dtime = dO1_RyR
Component COMPUTE_INa_IKr_IKs_Ito1_IK1_INab_IKp
  values: Kv43Frac = 0.889, GKr = 0.0186 mS per uF, GK1 = 0.125305 mS per uF, GKs = 0.0035 mS per uF, KvScale = 0.872, GNa = 56.32 mS per uF, GNab = 0.001 mS per uF
  PKv14 = (1 - Kv43Frac) * KvScale * 4.2986e-07
  GKv43 = Kv43Frac * KvScale * 0.1
  INa = GNa * (na6 + na7) * (V - ENa)
  fKo = sqrt(Ko / 4)
  IKr = GKr * fKo * OHerg * (V - EK)
  IKs = GKs * (O1ks + O2ks) * (V - EK)
  IKv43 = GKv43 * OKv43 * (V - EK)
  VF_over_RT = V / RT_over_F
  VFsq_over_RT = 1000 * Faraday * VF_over_RT
  a1_K = Ki * exp(VF_over_RT) - Ko
  a2 = exp(VF_over_RT) - 1
  IKv14_K = PKv14 * OKv14 * VFsq_over_RT * a1_K / a2
  a1_Na = Nai * exp(VF_over_RT) - Nao
  IKv14_Na = 0.02 * PKv14 * OKv14 * VFsq_over_RT * a1_Na / a2
  IKv14 = IKv14_K + IKv14_Na
  Ito1 = IKv43 + IKv14
  K1_inf = 1 / (0.94 + exp(1.26 / RT_over_F * (V - EK)))
  IK1 = GK1 * sqrt(Ko / 1) * K1_inf * (V - EK)
  INab = GNab * (V - ENa)
Component I_stimulus
  values: stim_offset = 0 ms, stim_amplitude = -15 uA per uF, stim_period = 1000 ms, stim_duration = 3 ms
  past = floor(time / stim_period) * stim_period
  i_Stim = {stim_amplitude if time - past >= stim_offset and time - past <= stim_offset + stim_duration; otherwise 0}
Component COMPUTE_DERIVATIVES_OF_Kv4_3_CHANNEL_STATES
  values: CI0Kv43 = 0.0151303, b3Kv43 = 28.7533, b1Kv43 = 6.77348, b2Kv43 = 15.6213, OKv43 = 2.29956e-09, f3Kv43 = 158.574, CI3Kv43 = 9.51439e-05, C3Kv43 = 1.31184e-06, baKv43 = 0.0468437 per mV, betai0Kv43 = 0.000819482 per ms, f2Kv43 = 14.2246, betaa0Kv43 = 0.080185 per ms, f4Kv43 = 142.937, CI2Kv43 = 0.000991837, C2Kv43 = 0.000280638, CI1Kv43 = 0.00544296, C1Kv43 = 0.0266829, aiKv43 = 0.000373016 per mV, aaKv43 = 0.028983 per mV, alphaa0Kv43 = 0.543708 per ms, f1Kv43 = 1.8936, biKv43 = 5.374e-08 per mV, C0Kv43 = 0.951372, alphai0Kv43 = 0.0498424 per ms, OIKv43 = 2.74268e-06, b4Kv43 = 524.576
  alpha_act43 = alphaa0Kv43 * exp(aaKv43 * V)
  beta_act43 = betaa0Kv43 * exp((-baKv43) * V)
  alpha_inact43 = alphai0Kv43 * exp((-aiKv43) * V)
  beta_inact43 = betai0Kv43 * exp(biKv43 * V)
  C0Kv43_to_C1Kv43 = 4 * alpha_act43
  C1Kv43_to_C2Kv43 = 3 * alpha_act43
  C2Kv43_to_C3Kv43 = 2 * alpha_act43
  C3Kv43_to_OKv43 = alpha_act43
  CI0Kv43_to_CI1Kv43 = 4 * b1Kv43 * alpha_act43
  CI1Kv43_to_CI2Kv43 = 3 * b2Kv43 * alpha_act43 / b1Kv43
  CI2Kv43_to_CI3Kv43 = 2 * b3Kv43 * alpha_act43 / b2Kv43
  CI3Kv43_to_OIKv43 = b4Kv43 * alpha_act43 / b3Kv43
  C1Kv43_to_C0Kv43 = beta_act43
  C2Kv43_to_C1Kv43 = 2 * beta_act43
  C3Kv43_to_C2Kv43 = 3 * beta_act43
  OKv43_to_C3Kv43 = 4 * beta_act43
  CI1Kv43_to_CI0Kv43 = beta_act43 / f1Kv43
  CI2Kv43_to_CI1Kv43 = 2 * f1Kv43 * beta_act43 / f2Kv43
  CI3Kv43_to_CI2Kv43 = 3 * f2Kv43 * beta_act43 / f3Kv43
  OIKv43_to_CI3Kv43 = 4 * f3Kv43 * beta_act43 / f4Kv43
  C0Kv43_to_CI0Kv43 = beta_inact43
  C1Kv43_to_CI1Kv43 = f1Kv43 * beta_inact43
  C2Kv43_to_CI2Kv43 = f2Kv43 * beta_inact43
  C3Kv43_to_CI3Kv43 = f3Kv43 * beta_inact43
  OKv43_to_OIKv43 = f4Kv43 * beta_inact43
  CI0Kv43_to_C0Kv43 = alpha_inact43
  CI1Kv43_to_C1Kv43 = alpha_inact43 / b1Kv43
  CI2Kv43_to_C2Kv43 = alpha_inact43 / b2Kv43
  CI3Kv43_to_C3Kv43 = alpha_inact43 / b3Kv43
  OIKv43_to_OKv43 = alpha_inact43 / b4Kv43
  a1_C043 = (C0Kv43_to_C1Kv43 + C0Kv43_to_CI0Kv43) * C0Kv43
  a2_C043 = C1Kv43_to_C0Kv43 * C1Kv43 + CI0Kv43_to_C0Kv43 * CI0Kv43
  d(C0Kv43)/dtime = a2_C043 - a1_C043
  a1_C143 = (C1Kv43_to_C2Kv43 + C1Kv43_to_C0Kv43 + C1Kv43_to_CI1Kv43) * C1Kv43
  a2_C143 = C2Kv43_to_C1Kv43 * C2Kv43 + CI1Kv43_to_C1Kv43 * CI1Kv43 + C0Kv43_to_C1Kv43 * C0Kv43
  d(C1Kv43)/dtime = a2_C143 - a1_C143
  a1_C243 = (C2Kv43_to_C3Kv43 + C2Kv43_to_C1Kv43 + C2Kv43_to_CI2Kv43) * C2Kv43
  a2_C243 = C3Kv43_to_C2Kv43 * C3Kv43 + CI2Kv43_to_C2Kv43 * CI2Kv43 + C1Kv43_to_C2Kv43 * C1Kv43
  d(C2Kv43)/dtime = a2_C243 - a1_C243
  a1_C343 = (C3Kv43_to_OKv43 + C3Kv43_to_C2Kv43 + C3Kv43_to_CI3Kv43) * C3Kv43
  a2_C343 = OKv43_to_C3Kv43 * OKv43 + CI3Kv43_to_C3Kv43 * CI3Kv43 + C2Kv43_to_C3Kv43 * C2Kv43
  d(C3Kv43)/dtime = a2_C343 - a1_C343
  a1_O43 = (OKv43_to_C3Kv43 + OKv43_to_OIKv43) * OKv43
  a2_O43 = C3Kv43_to_OKv43 * C3Kv43 + OIKv43_to_OKv43 * OIKv43
  d(OKv43)/dtime = a2_O43 - a1_O43
  a1_I043 = (CI0Kv43_to_C0Kv43 + CI0Kv43_to_CI1Kv43) * CI0Kv43
  a2_I043 = C0Kv43_to_CI0Kv43 * C0Kv43 + CI1Kv43_to_CI0Kv43 * CI1Kv43
  d(CI0Kv43)/dtime = a2_I043 - a1_I043
  a1_I143 = (CI1Kv43_to_CI2Kv43 + CI1Kv43_to_C1Kv43 + CI1Kv43_to_CI0Kv43) * CI1Kv43
  a2_I143 = CI2Kv43_to_CI1Kv43 * CI2Kv43 + C1Kv43_to_CI1Kv43 * C1Kv43 + CI0Kv43_to_CI1Kv43 * CI0Kv43
  d(CI1Kv43)/dtime = a2_I143 - a1_I143
  a1_I243 = (CI2Kv43_to_CI3Kv43 + CI2Kv43_to_C2Kv43 + CI2Kv43_to_CI1Kv43) * CI2Kv43
  a2_I243 = CI3Kv43_to_CI2Kv43 * CI3Kv43 + C2Kv43_to_CI2Kv43 * C2Kv43 + CI1Kv43_to_CI2Kv43 * CI1Kv43
  d(CI2Kv43)/dtime = a2_I243 - a1_I243
  a1_I343 = (CI3Kv43_to_OIKv43 + CI3Kv43_to_C3Kv43 + CI3Kv43_to_CI2Kv43) * CI3Kv43
  a2_I343 = OIKv43_to_CI3Kv43 * OIKv43 + C3Kv43_to_CI3Kv43 * C3Kv43 + CI2Kv43_to_CI3Kv43 * CI2Kv43
  d(CI3Kv43)/dtime = a2_I343 - a1_I343
  a1_OI43 = (OIKv43_to_OKv43 + OIKv43_to_CI3Kv43) * OIKv43
  a2_OI43 = OKv43_to_OIKv43 * OKv43 + CI3Kv43_to_OIKv43 * CI3Kv43
  d(OIKv43)/dtime = a2_OI43 - a1_OI43
Component COMPUTE_INTRACELLULAR_CALCIUM_FLUXES
  values: v1 = 1.8 per ms, Krb = 3.29 mM, tautr = 0.5747 ms, vmaxr = 0.000318 per ms, vmaxf = 7.48e-05 per ms, KSR = 1.2 mM, Nfb = 1.2, Kfb = 0.000168 mM, tauxfer = 26.7 ms, Nrb = 1
  fb = (Cai / Kfb)^Nfb
  rb = (CaNSR / Krb)^Nrb
  Jup = KSR * (vmaxf * fb - vmaxr * rb) / (1 + fb + rb)
  Jrel = v1 * (O1_RyR + O2_RyR) * (CaJSR - CaSS)
  Jtr = (CaNSR - CaJSR) / tautr
  Jxfer = (CaSS - Cai) / tauxfer

This is A computational model of the human left-ventricular epicardial myocyte (CellML model).

Publication: PMID 15345532

This CellML model runs in OpenCell and COR to reproduce the published results. The units have been checked and they are consistent.
ABSTRACT: A computational model of the human left-ventricular epicardial myocyte is presented. Models of each of the major ionic currents present in these cells are formulated and validated using experimental data obtained from studies of recombinant human ion channels and/or whole-cell recording from single myocytes isolated from human left-ventricular subepicardium. Continuous-time Markov chain models for the gating of the fast Na(+) current, transient outward current, rapid component of the delayed rectifier current, and the L-type calcium current are modified to represent human data at physiological temperature. A new model for the gating of the slow component of the delayed rectifier current is formulated and validated against experimental data. Properties of calcium handling and exchanger currents are altered to appropriately represent the dynamics of intracellular ion concentrations. The model is able to both reproduce and predict a wide range of behaviors observed experimentally including action potential morphology, ionic currents, intracellular calcium transients, frequency dependence of action-potential duration, Ca(2+)-frequency relations, and extrasystolic restitution/post-extrasystolic potentiation. The model therefore serves as a useful tool for investigating mechanisms of arrhythmia and consequences of drug-channel interactions in the human left-ventricular myocyte.
The original paper reference is cited below:
A computational model of the human left-ventricular epicardial myocyte, Vivek Iyer, Reza Mazhari and Raimond L. Winslow, 2004, Biophysical Journal , 87, 1507-1525. PubMed ID: 15345532